Reaction: NADP+ + Tetrahydrocorticosterone <-> H+ + NADPH + 3alpha,21-Dihydroxy-5beta-pregnane-11,20-dione (SABIO-RK)